Replication in prokaryotes – a model for apicoplast and mitochondion DNA replication

Organism: Plasmodium falciparum 3D7
Source: Malaria Parasite Metabolic Pathways (MPMP)

Roles in the map and the genes that fill them:
- ATP-dependent RNA helicase ddx27, putative: PF3D7_0504200
- DNA POL I: PF3D7_0625300 (mitochondrial DNA polymerase)
- DNA POL III: PF3D7_1206600 (DNA-directed RNA polymerase III subunit RPC2, putative)
- DNA POL III: PF3D7_1329000 (DNA-directed RNA polymerase III subunit RPC1, putative)
- DNA POL III: PF3D7_1421400 (DNA-directed RNA polymerase III subunit RPC6, putative)
- DNA POL III: PF3D7_1463400 (DNA-directed RNA polymerase III subunit RPC4, putative)
- DNA primase: PF3D7_0910900 (DNA primase large subunit, putative)
- DNA primase: PF3D7_1438700 (DNA primase small subunit)
- Gyrase: PF3D7_1223300 (DNA gyrase subunit A)
- Gyrase: PF3D7_1239500 (DNA gyrase subunit B)
- Helicase: PF3D7_0504400 (ATP-dependent helicase, putative)
- Ligase: PF3D7_1304100 (DNA ligase I)
- PREX: PF3D7_1411400 (plastid replication-repair enzyme)
- Single-stranded binding protein: PF3D7_0508800 (single-stranded DNA-binding protein)

Category: Physiology > Common for mitochondrion and apicoplast
